Reaction: NADP+ + 4-Coumaryl alcohol <-> H+ + NADPH + 4-Hydroxycinnamyl aldehyde (SABIO-RK)
Pathways: Biosynthesis of secondary metabolites; Metabolic pathways; Phenylpropanoid biosynthesis
KEGG Reaction: R07437
MetaNetX Reaction: MNXR111074
Rhea Reaction: 45725
MetaCyc Reaction: RXN-1102

Arabidopsis thaliana: cinnamyl-alcohol dehydrogenase (EC 1.1.1.195).
  - H+ + 4-Hydroxycinnamyl aldehyde + NADPH => 4-Coumaryl alcohol + NADP+; rate law Michaelis-Menten; recombinant; pH 6.25, 30 °C; kcat 14.52 s^-1, Vmax 0.0001873 katal g^-1, Km(4-Hydroxycinnamyl aldehyde) 1.3e-05 M, concentration(NADPH) 0.0004 M, concentration(unknown compound) 0.008 to 0.36 mg/ml, kcat/Km(4-Hydroxycinnamyl aldehyde) 1.091e+06 M^-1 s^-1, concentration(4-Hydroxycinnamyl aldehyde) 8e-06 to 0.0004 M
  - NADPH + 4-Hydroxycinnamyl aldehyde + H+ => 4-Coumaryl alcohol + NADP+; rate law Michaelis-Menten; recombinant; pH 6.25, 30 °C; concentration(NADPH) 0.0004 M, kcat 1.65 s^-1, Km(4-Hydroxycinnamyl aldehyde) 0.000292 M, Vmax 2.01e-05 katal g^-1, kcat/Km(4-Hydroxycinnamyl aldehyde) 5600 M^-1 s^-1, concentration(4-Hydroxycinnamyl aldehyde) 7.6e-05 to 0.0004 M, concentration(unknown compound) 0.008 to 0.36 mg/ml
  - 4-Hydroxycinnamyl aldehyde + NADPH + H+ => 4-Coumaryl alcohol + NADP+; rate law Michaelis-Menten; recombinant; pH 6.25, 30 °C; Km(4-Hydroxycinnamyl aldehyde) 0.00032 M, Vmax 2.86e-05 katal g^-1, kcat 2.18 s^-1, concentration(4-Hydroxycinnamyl aldehyde) 7.6e-05 to 0.0004 M, concentration(NADPH) 0.0004 M, kcat/Km(4-Hydroxycinnamyl aldehyde) 6800 M^-1 s^-1, concentration(unknown compound) 0.008 to 0.36 mg/ml
Arabidopsis thaliana: cinnamyl-alcohol dehydrogenase (EC 1.1.1.195), CAD4 (P48523). Source: Functional reclassification of the putative cinnamyl alcohol dehydrogenase multigene family in Arabidopsis (PMID 14745009).
  - H+ + NADPH + 4-Hydroxycinnamyl aldehyde => NADP+ + 4-Coumaryl alcohol; cofactor Zn2+; rate law Michaelis-Menten; recombinant; pH 6.25, 30 °C; concentration(unknown compound) 0.008 to 0.36 mg/ml, Km(4-Hydroxycinnamyl aldehyde) 4.7e-05 M, concentration(NADPH) 0.0004 M, kcat 3.44 s^-1, concentration(4-Hydroxycinnamyl aldehyde) 0 to 0.0004 M, Vmax 4.4e-05 katal g^-1, kcat/Km(4-Hydroxycinnamyl aldehyde) 7.4e+04 M^-1 s^-1
Arabidopsis thaliana: cinnamyl-alcohol dehydrogenase (EC 1.1.1.195), CAD8 (Q02972). Source: Functional reclassification of the putative cinnamyl alcohol dehydrogenase multigene family in Arabidopsis (PMID 14745009).
  - H+ + NADPH + 4-Hydroxycinnamyl aldehyde => NADP+ + 4-Coumaryl alcohol; cofactor Zn2+; rate law Michaelis-Menten; recombinant; pH 6.25, 30 °C; concentration(4-Hydroxycinnamyl aldehyde) 7.6e-05 to 0.0004 M, kcat 1.59 s^-1, Km(4-Hydroxycinnamyl aldehyde) 0.000302 M, Vmax 2.04e-05 katal g^-1, concentration(NADPH) 0.0004 M, concentration(unknown compound) 0.008 to 0.36 mg/ml, kcat/Km(4-Hydroxycinnamyl aldehyde) 5300 M^-1 s^-1
Arabidopsis thaliana: cinnamyl-alcohol dehydrogenase (EC 1.1.1.195), CAD2 (Q9SJ25). Source: Functional reclassification of the putative cinnamyl alcohol dehydrogenase multigene family in Arabidopsis (PMID 14745009).
  - 4-Hydroxycinnamyl aldehyde + NADPH + H+ => NADP+ + 4-Coumaryl alcohol; cofactor Zn2+; rate law Michaelis-Menten; recombinant; pH 6.25, 30 °C; Km(4-Hydroxycinnamyl aldehyde) 0.000114 M, concentration(4-Hydroxycinnamyl aldehyde) 7.6e-05 to 0.0004 M, concentration(unknown compound) 0.008 to 0.36 mg/ml, kcat/Km(4-Hydroxycinnamyl aldehyde) 2400 M^-1 s^-1, concentration(NADPH) 0.0004 M, Vmax 3.3e-06 katal g^-1, kcat 0.27 s^-1